4-hydroxy-2-nonenal-[L-Cys] conjugate (cpd30780) in ModelSEED biochemistry

formula C12H23NO4S, charge 0, mass 277.378; SMILES CCCCCC(O)C(CC=O)SC[C@H]([NH3+])C(=O)[O-]; InChIKey SALPDUSHMTYYOH-WHXUTIOJSA-N

Synonyms: S-(4-hydroxy-nonenal-3-yl)-L-cysteine

MetaCyc CPD-14706

Formed in:
- H2O + 4-hydroxy-2-nonenal-[Cys-Gly] conjugate <=> Glycine + 4-hydroxy-2-nonenal-[L-Cys] conjugate (rxn37746, EC 3.4.11.2)
- H2O + 2-acetamido-3-[(4-hydroxy-1-oxononan-3-yl)sulfanyl]propanoate <=> Acetate + 4-hydroxy-2-nonenal-[L-Cys] conjugate (rxn48010)
Consumed in:
- Acetyl-CoA + 4-hydroxy-2-nonenal-[L-Cys] conjugate <=> CoA + H+ + 2-acetamido-3-[(4-hydroxy-1-oxononan-3-yl)sulfanyl]propanoate (rxn42224, EC 2.3.1.80)